benzoxazinone DIMBOA biosynthetic gene cluster from Zea mays (MIBiG BGC0000810)

Organism: Zea mays (NCBI taxon 4577)
Biosynthetic class: other ('Alkaloid')
Locus: CM000780.3, positions 3003162-3267368
Annotation: completeness unknown, quality questionable.

Compounds
- benzoxazinone DIMBOA: C9H9NO5, 211.0481 Da; SMILES COC1=CC2=C(C=C1)N(C(=O)C(O2)O)O; bioactivity: inhibitor, insecticidal, antifungal, phytotoxic, antibacterial at 0.2 mg/mL; database ids pubchem:2358

Genes, in cluster order
- ZEAMMB73_863714 (AFW60200.1): benzoxazinone synthesis3. predicted role: biosynthetic, additional; domains p450
- ZEAMMB73_863714_rename2 (AFW60196.1): benzoxazinone synthesis3 isoform 1. predicted role: biosynthetic, additional; domains p450
- ZEAMMB73_863714_rename1 (AFW60199.1): benzoxazinone synthesis3. predicted role: biosynthetic, additional; domains p450
- ZEAMMB73_863714_rename3 (AFW60198.1): benzoxazinone synthesis3. predicted role: biosynthetic, additional; domains p450
- ZEAMMB73_162311 (AFW60201.1): benzoxazinone synthesis4. predicted role: biosynthetic, additional; domains p450
- ZEAMMB73_240456 (AFW60202.1): benzoxazinone synthesis5. predicted role: biosynthetic, additional; domains p450
- ZEAMMB73_545831 (AFW60204.1): benzoxazinone synthesis8. predicted role: biosynthetic, additional
- ZEAMMB73_545831_rename1 (AFW60203.1): benzoxazinone synthesis8
- ZEAMMB73_560692 (AFW60205.1): hypothetical protein
- ZEAMMB73_785706 (AFW60206.1): hypothetical protein
- ZEAMMB73_785706_rename1 (AFW60207.1): hypothetical protein
- ZEAMMB73_785706_rename2 (AFW60208.1): hypothetical protein
- ZEAMMB73_812273_rename2 (AFW60210.1): benzoxazinless1
- ZEAMMB73_812273_rename1 (AFW60211.1): benzoxazinless1
- ZEAMMB73_812273 (AFW60209.1): benzoxazinless1
- ZEAMMB73_560826 (AFW60212.1): benzoxazinone synthesis2. predicted role: biosynthetic, additional; domains p450
- ZEAMMB73_560826_rename1 (AFW60213.1): benzoxazinone synthesis2. predicted role: biosynthetic, additional; domains p450

References: PMID 11851909, PMID 12620350, PMID 18192444, doi:10.5935/0103-5053.20160177, doi:10.3390/molecules21101397